A drug

[Properties]
Formula: C7H10N2O2S
Exact mass: 186.0463
Mol weight: 186.23

[Efficacy]
Antibacterial

[Interactions]
Drug interaction

[Class]
Antibacterial
DG01787  Sulfonamide antibacterial

Name of this drug: Mafenide (USAN/INN)
KEGG drug D02351

[Classification]
Anatomical Therapeutic Chemical (ATC) classification > D DERMATOLOGICALS > D06 ANTIBIOTICS AND CHEMOTHERAPEUTICS FOR DERMATOLOGICAL USE > D06B CHEMOTHERAPEUTICS FOR TOPICAL USE > D06BA Sulfonamides > D06BA03 Mafenide
Drug groups > Antibacterial > DG01787  Sulfonamide antibacterial > DG00404  Mafenide
Antimicrobials > Antibacterials > Folic acid biosynthesis inhibitor > Other sulfonamide

[Comment]
Sulfonamide
Same as: C07106
ATC code: D06BA03
Chemical structure group: DG00404
Product (DG00404): D01166<US>

[Cross-references]
CAS: 138-39-6
PubChem: 7849410
PDB-CCD: 6LH[PDBj]
LigandBox: D02351
NIKKAJI: J812E
